MNXR187894: marinolic acid--CoA ligase

Reaction: diphosphate + pseudomonoyl-CoA C + AMP = pseudomonate C + ATP + CoA
Mass and charge balanced.
Compounds:
- diphosphate (MNXM11; chebi:33019), HO7P2, charge -3, SMILES [H]OP(=O)([O-])OP(=O)([O-])[O-]
- pseudomonoyl-CoA C (MNXM168936; chebi:142977), C47H74N7O23P3S, charge -4, SMILES C/C(=C\C(=O)OCCCCCCCCC(=O)SCCNC(=O)CCNC(=O)[C@H](O)C(C)(C)COP(=O)([O-])OP(=O)([O-])OC[C@H]1O[C@@H](N2C=NC3=C2N=CN=C3N)[C@H](O)[C@@H]1OP(=O)([O-])[O-])C[C@@H]1OC[C@H](C/C=C/[C@@H](C)[C@H](C)O)[C@@H](O)[C@H]1O
- AMP (MNXM728294; chebi:456215), C10H12N5O7P, charge -2, SMILES NC1=NC=NC2=C1N=CN2[C@@H]1O[C@H](COP(=O)([O-])[O-])[C@@H](O)[C@H]1O
- pseudomonate C (MNXM168935; chebi:142974), C26H43O8, charge -1, SMILES C/C(=C\C(=O)OCCCCCCCCC(=O)[O-])C[C@@H]1OC[C@H](C/C=C/[C@@H](C)[C@H](C)O)[C@@H](O)[C@H]1O
- ATP (MNXM3; chebi:30616), C10H12N5O13P3, charge -4, SMILES NC1=NC=NC2=C1N=CN2[C@@H]1O[C@H](COP(=O)([O-])OP(=O)([O-])OP(=O)([O-])[O-])[C@@H](O)[C@H]1O
- CoA (MNXM727276; chebi:57287), C21H32N7O16P3S, charge -4, SMILES CC(C)(COP(=O)([O-])OP(=O)([O-])OC[C@H]1O[C@@H](N2C=NC3=C2N=CN=C3N)[C@H](O)[C@@H]1OP(=O)([O-])[O-])[C@@H](O)C(=O)NCCC(=O)NCCS
EC numbers: 6.2.1.60 (marinolic acid--CoA ligase)

The same reaction in each source database:
- MetaCyc RXN-19842: ATP + coenzyme A + pseudomonate C => pseudomonoyl-CoA C + AMP + diphosphate
- Rhea 59152: pseudomonate C + ATP + CoA = pseudomonoyl-CoA C + AMP + diphosphate
- ModelSEED rxn48265: ATP + CoA + pseudomonate C = PPi + AMP + H+ + pseudomonoyl-CoA C
